Caption: The metabolic pathway of l-leucine. The different enzymes involved are numbered as follows: 1, Branched-chain amino acid transaminase; 2, Branched-chain 2-keto acid dehydrogenase complex; 3, Isovaleryl-coa dehydrogenase; 4, Methylcrotonyl-CoA carboxylase; 5, 3-Methylglutaconyl-CoA hydratase; and 6, 3-Hydroxy-3-methylglutaryl-CoA lyase.
Paper: 3-Methylglutaconic Aciduria Type I Is Caused by Mutations in AUH. Lodewijk IJlst, et al. Am J Hum Genet. 2002 Dec;71(6):1463-1466. PMC378594, F1
Pathway figure: The metabolic pathway of l-leucine
